Relations of Homo sapiens ASS1P13 in Comparative Toxicogenomics Database, through Pathway Commons
Gene-to-gene relations here were derived automatically, often by joining two papers through a shared chemical. They need not mean that one gene acts on the other.

ASS1P13 has its expression controlled by INS [PMID 28628672].
ASS1P13 is affected by 3-isobutyl-1-methyl-7H-xanthine [PMID 28628672]; bisphenol A [PMID 28628672]; dexamethasone [PMID 28628672]; indometacin [PMID 28628672].